Relations of Homo sapiens NLN in Comparative Toxicogenomics Database, through Pathway Commons
Gene-to-gene relations here were derived automatically, often by joining two papers through a shared chemical. They need not mean that one gene acts on the other.

NLN has its expression controlled by ESR1 [PMID 20884965]; FGF2 [PMID 37664457]; NOG [PMID 27188386].
NLN is affected by 17beta-estradiol [PMID 31614463]; 17beta-hydroxy-17-methylestra-4,9,11-trien-3-one [PMID 17152098]; 4,4'-sulfonyldiphenol [PMID 34186270]; 4-phenylbutyric acid [PMID 14583596]; N(alpha)-methyl-L-tryptophan [PMID 31054353]; Resveratrol [PMID 23557933]; acrolein [PMID 32699268]; acrylamide [PMID 32763439]; aflatoxin B1 [PMID 30157460]; all-trans-retinoic acid [PMID 33167477]; alpha-pinene [PMID 32699268]; aristolochic acid A [PMID 33212167]; benzo[a]pyrene [PMID 22228805, 26238291]; bisphenol A [PMID 37567409]; bisphenol F [PMID 34186270]; cobalt dichloride [PMID 19320972]; cyclosporin A [PMID 27989131]; dorsomorphin [PMID 27188386]; doxorubicin [PMID 29803840]; entinostat [PMID 26272509, 27188386]; ethyl methanesulfonate [PMID 23649840]; formaldehyde [PMID 23649840]; genistein [PMID 20884965]; ivermectin [PMID 32959892]; mercury dibromide [PMID 26272509, 27188386].
NLN is affected by methyl methanesulfonate [PMID 23649840]; methylmercury chloride [PMID 23179753, 26272509, 27188386, 28001369]; nickel atom [PMID 23195993, 24768652]; ozone [PMID 32699268]; paracetamol [PMID 21420995, 25704631, 33387578]; perfluorooctanoic acid [PMID 26879310]; sunitinib [PMID 31533062]; trichostatin A [PMID 24935251, 26272509, 27188386]; tunicamycin [PMID 22378314]; urethane [PMID 28818685]; valproic acid [PMID 17292431, 21427059, 24383497, 25979313, 26272509, 27188386 and 2 more]; volatile organic compound [PMID 32699268].